MAPK pathway activation in melanoma
Targeting BRAF for patients with melanoma. H-T Arkenau, et al. Br J Cancer. 2011 Feb 1;104(3):392-398. PMC3049553, F1

The MAPK pathway activation in melanoma. Oncogenic NRAS, BRAF, GNAQ and CKIT signal through the MAPK pathway. Oncogenic NRAS also induces the phosphatidylinositol-3′ kinase (PI3K) cascade. MAPK signalling can lead to proliferation in transformed cells, but also induces a potent form of growth arrest, known as senescence in normal melanocytes. The approximate proportion of melanomas with mutations are shown. GPCR=G-protein coupled receptor.

Automatic matches of the figure's words to Homo sapiens gene names (unchecked): NRAS, GNAQ, GRB2, SRC, PTEN, MTOR
